ferroheme oP2 (cpd46458) in ModelSEED biochemistry

formula C54H64FeN4O5, charge -2, mass 904.97; SMILES C=CC1=C(C)C2=[N+]3C1=Cc1c(C)c(CCC(=O)[O-])c4[n]1[Fe-2]31[n]3c(c(C)c([C@@H](O)CC/C=C(\C)CC/C=C(\C)CC/C=C(\C)CCC=C(C)C)c3=C2)=CC2=[N+]1C(=C4)C(CCC(=O)[O-])=C2C; InChIKey QXQGIHMRBSYBJB-CBUJNQMOSA-L

MetaCyc CPD-22272

Formed in:
- H2O + Heme + Geranylgeranyl diphosphate <=> PPi + ferroheme oP2 (rxn59670)
Consumed in:
- ferroheme oP2 => H2O + ferroheme oP1 (rxn60431)